Glycine biosynthesis in Thermoanaerobacter pseudethanolicus (strain ATCC 33223 / 39E) (Clostridium thermohydrosulfuricum)

Class: Amino-acid biosynthesis

Sub-pathway: glycine from L-serine
Step 1 of 1: Serine hydroxymethyltransferase, gene glyA (Teth39_0524), UniProt B0K742, EC 2.1.2.1
  (6R)-5,10-methylene-5,6,7,8-tetrahydrofolate + glycine + H2O = (6S)-5,6,7,8-tetrahydrofolate + L-serine [RHEA:15481]
  Cofactors: pyridoxal 5'-phosphate
  Location: Cytoplasm
  Evidence for the pathway: by sequence model
